Protein ubiquitination in Saimiri sciureus (Common squirrel monkey)

Class: Protein modification

Member: Tripartite motif-containing protein 5, gene TRIM5, UniProt Q5D7I0, EC 2.3.2.27
  S-ubiquitinyl-[E2 ubiquitin-conjugating enzyme]-L-cysteine + [acceptor protein]-L-lysine = [E2 ubiquitin-conjugating enzyme]-L-cysteine + N(6)-ubiquitinyl-[acceptor protein]-L-lysine.
  Location: Cytoplasm. Nucleus
